discoidin domain receptor
Organism: Homo sapiens
Source: HPMR, functional category of intercellular communication
Parent category: receptor

Members (2):
DDR1, DDR2